EC 2.6.1.117: L-glutamine-4-(methylsulfanyl)-2-oxobutanoate aminotransferase (BRENDA)
MetaCyc pathways: S-methyl-5-thio-alpha-D-ribose 1-phosphate degradation I

Protein:
- Solanum lycopersicum [Ellens 2015]
- A0A1D6I5Q5 (cf. EC 2.6.1.1); Zea mays [Ellens 2015]
- mtnE (O31665); Bacillus subtilis, Bacillus subtilis 168 [Berger 2003, Ellens 2015]

Natural substrates and products:
- L-glutamine + 4-(methylsulfanyl)-2-oxobutanoate -> 2-oxoglutaramate + L-methionine; Bacillus subtilis, Bacillus subtilis 168 [Berger 2003]

Substrates and products:
- enzyme is almost completely specific for glutamine as amino donor, other amino acids giving no more than 1% of the activity measured with glutamine; Solanum lycopersicum [Ellens 2015]
- only L-glutamine is accepted as amino donor; Bacillus subtilis, Bacillus subtilis 168 [Berger 2003]
- L-glutamine + 4-(methylsulfanyl)-2-oxobutanoate -> 2-oxoglutaramate + L-methionine; Solanum lycopersicum, Bacillus subtilis, Zea mays, Bacillus subtilis 168 [Ellens 2015]
- L-histidine + 4-(methylsulfanyl)-2-oxobutanoate -> 3-((1H-imidazo)-4-yl)-2-oxopropanoate + L-methionine; Solanum lycopersicum [Ellens 2015]

Inhibitors (-):
- 4-(methylsulfanyl)-2-oxobutanoate; Bacillus subtilis, Solanum lycopersicum, Zea mays [Ellens 2015]

Ki:
- 0.38 mM for 4-(methylsulfanyl)-2-oxobutanoate (pH 7.5, 25°C); Solanum lycopersicum [Ellens 2015]
- 1.61 mM for 4-(methylsulfanyl)-2-oxobutanoate (pH 7.5, 25°C); Zea mays [Ellens 2015]
- 3.73 mM for 4-(methylsulfanyl)-2-oxobutanoate (pH 7.5, 37°C); Bacillus subtilis [Ellens 2015]

KM:
- 0.07 mM for 4-(methylsulfanyl)-2-oxobutanoate (pH 7.5, 25°C); Zea mays [Ellens 2015]
- 0.22 mM for 4-(methylsulfanyl)-2-oxobutanoate (pH 7.5, 25°C); Solanum lycopersicum [Ellens 2015]
- 1.91 mM for 4-(methylsulfanyl)-2-oxobutanoate (pH 7.5, 37°C); Bacillus subtilis [Ellens 2015]

kcat:
- 0.12 s-1 for 4-(methylsulfanyl)-2-oxobutanoate (pH 7.5, 25°C); Zea mays [Ellens 2015]
- 0.15 s-1 for 4-(methylsulfanyl)-2-oxobutanoate (pH 7.5, 25°C); Solanum lycopersicum [Ellens 2015]
- 2.32 s-1 for 4-(methylsulfanyl)-2-oxobutanoate (pH 7.5, 37°C); Bacillus subtilis [Ellens 2015]

kcat/KM:
- 0.71 mM-1 s-1 for 4-(methylsulfanyl)-2-oxobutanoate (pH 7.5, 25°C); Solanum lycopersicum [Ellens 2015]
- 1.26 mM-1 s-1 for 4-(methylsulfanyl)-2-oxobutanoate (pH 7.5, 37°C); Bacillus subtilis [Ellens 2015]
- 1.73 mM-1 s-1 for 4-(methylsulfanyl)-2-oxobutanoate (pH 7.5, 25°C); Zea mays [Ellens 2015]

Localisation:
- mitochondrion; Zea mays [Ellens 2015]
- plastid; Zea mays [Ellens 2015]

Cloning:
- expression in Escherichia coli; Solanum lycopersicum, Bacillus subtilis, Zea mays [Ellens 2015]

Names used:
- 101251438; Solanum lycopersicum [Ellens 2015]
- mtnE; Bacillus subtilis [Berger 2003]
- Solyc11g013170 (locus name); Solanum lycopersicum [Ellens 2015]
- YkrV; Bacillus subtilis [Berger 2003]
- ZEAMMB73_Zm00001d020696; Zea mays [Ellens 2015]

References:
[Berger 2003] Berger, B.; English, S.; Chan, G.; Knodel, M. Methionine regeneration and aminotransferases in Bacillus subtilis, Bacillus cereus, and Bacillus anthracis (2003), J. Bacteriol., 185, 2418-2431 .
[Ellens 2015] Ellens, K.; Richardson, L.; Frelin, O.; Collins, J.; Ribeiro, C.; Hsieh, Y.; Mullen, R.; Hanson, A. Evidence that glutamine transaminase and omega-amidase potentially act in tandem to close the methionine salvage cycle in bacteria and plants (2015), Phytochemistry, 113, 160-169 .